EC 2.3.1.297: very-long-chain ceramide synthase

Reaction catalysed:
- a very long-chain fatty acyl-CoA + a sphingoid base = an N-(very-long-chain fatty acyl)-sphingoid base + CoA + H(+)
Other names: mammalian ceramide synthase 2; sphingoid base N-very-long-chain fatty acyl-CoA transferase
Comments:
- This entry describes ceramide synthase enzymes that are specific for very-long-chain fatty acyl-CoA substrates.
- The two isoforms from yeast and the plant LOH1 and LOH3 isoforms transfer 24:0 and 26:0 acyl chains preferentially and use phytosphingosine as the preferred sphingoid base.
- The mammalian CERS2 isoform is specific for acyl donors of 20-26 carbons, which can be saturated or unsaturated.
- The mammalian CERS3 isoform catalyzes this activity, but has a broader substrate range and also catalyzes the activity of EC 2.3.1.298.
- Both mammalian enzymes can use multiple sphingoid bases, including sphinganine, sphingosine, and phytosphingosine.
Class: Transferases (EC 2.-.-.-) > Acyltransferases (EC 2.3.-.-) > Transferring groups other than amino-acyl groups (EC 2.3.1.-)
Rhea reactions: a very long-chain fatty acyl-CoA + a sphingoid base = an N-(very-long-chain fatty acyl)-sphingoid base + CoA + H(+) (RHEA:61480)
Pathways recorded on its proteins:
- Lipid metabolism; sphingolipid metabolism (9)

Swiss-Prot proteins (9 in 5 organisms):
- Bos taurus (Bovine): CERS2 (Q3ZBF8)
- Caenorhabditis elegans: hyl-1 (G5ED45), hyl-2 (Q7Z139)
- Homo sapiens (Human): CERS2 (Q96G23), CERS3 (Q8IU89)
- Mus musculus (Mouse): Cers2 (Q924Z4), Cers3 (Q1A3B0)
- Saccharomyces cerevisiae (strain ATCC 204508 / S288c) (Baker's yeast): LAC1 (P28496), LAG1 (P38703)
